Pathway figure: Tumour Stem Cells in Breast Cancer
Paper: Tumour Stem Cells in Breast Cancer. Marina Ibragimova, et al. Int J Mol Sci. 2022 May;23(9):5058. PMC9099719, F1
Possible Homo sapiens genes, matched automatically to the figure's text: AN, CTNNB1, MTOR

Caption: The signalling pathways of CSCs in breast cancer. Note: Created with Biorender.com. Wnt signaling pathway (Homo sapiens). https://www.wikipathways.org/index.php/Pathway:WP363 (accessed on 1 March 2022). Notch signaling (Homo sapiens). https://www.wikipathways.org/index.php/Pathway:WP268 (accessed on 1 March 2022). NRF2 pathway (Homo sapiens). https://www.wikipathways.org/index.php/Pathway:WP2884 (accessed on 1 March 2022). Hedgehog signaling pathway (Homo sapiens). https://www.wikipathways.org/index.php/Pathway:WP4249 (accessed on 1 March 2022). PI3K-Akt signaling pathway (Homo sapiens). https://www.wikipathways.org/index.php/Pathway:WP4172 (accessed on 1 March 2022).
